dTDP-glucose 4,6-dehydratase (rfbB, UniProt P55293)

Organism: Escherichia coli
Cofactors: NAD
EC: 4.2.1.46
Copies in the complex: 2

Reactions catalysed:
dTDP-D-glucose => Water + 4,6-Dideoxy-4-oxo-dTDP-D-glucose
dTDP-D-glucose => dTDP-4-dehydro-6-deoxy-D-glucose + Water

Function:
Catalyzes the dehydration of dTDP-D-glucose to form dTDP-6-deoxy-D-xylo-4-hexulose via a three-step process involving oxidation, dehydration and reduction.